A KEGG ortholog group

Pathways
  MAPK signaling pathway (map04010)

Functional classification
  KEGG Orthology (KO) > Brite Hierarchies > Protein families: genetic information processing > Mitochondrial biogenesis
  Mitochondrial biogenesis > Mitochondrial quality control factors > Mitochondrial respiratory chain complex assembly factors > Complex-I assembly factors

This ortholog is evolutionarily conserved signaling intermediate in Toll pathway.
KEGG ortholog K04405
Symbol: ECSIT

Genes in model organisms
  Homo sapiens (human): ECSIT
  Mus musculus (house mouse): Ecsit
  Drosophila melanogaster (fruit fly): ECSIT
  Caenorhabditis elegans (nematode): Y17G9B.5
  Rattus norvegicus (rat): Ecsit
  Danio rerio (zebrafish): ecsit

References
  Vogel RO et al. Cytosolic signaling protein Ecsit also localizes to mitochondria where it interacts with chaperone NDUFAF1 and functions in complex I assembly. Genes Dev 21:615-24 (2007) PMID:17344420
